Reaction: ATP + Ribulosamine-lysozyme <-> ADP + Ribulosamine-lysozyme 3-phosphate (SABIO-RK)

Enterococcus faecium: protein-ribulosamine 3-kinase (EC 2.7.1.172). Source: Many fructosamine 3-kinase homologues in bacteria are ribulosamine/erythrulosamine 3-kinases potentially involved in protein deglycation (PMID 17681011).
  - Ribulosamine-lysozyme + ATP => ADP + Ribulosamine-lysozyme 3-phosphate
Lactobacillus plantarum: protein-ribulosamine 3-kinase (EC 2.7.1.172). Source: Many fructosamine 3-kinase homologues in bacteria are ribulosamine/erythrulosamine 3-kinases potentially involved in protein deglycation (PMID 17681011).
  - Ribulosamine-lysozyme + ATP => ADP + Ribulosamine-lysozyme 3-phosphate
Staphylococcus aureus: protein-ribulosamine 3-kinase (EC 2.7.1.172). Source: Many fructosamine 3-kinase homologues in bacteria are ribulosamine/erythrulosamine 3-kinases potentially involved in protein deglycation (PMID 17681011).
  - ATP + Ribulosamine-lysozyme => Ribulosamine-lysozyme 3-phosphate + ADP; recombinant; pH 7.1, 30 °C; Km(Ribulosamine-lysozyme) 4.4e-05 ± 6e-06 M, Vmax 3.667e-06 ± 4.167e-07 mol s^-1 g^-1, concentration(ATP) 5e-05 M
Thermus thermophilus: protein-ribulosamine 3-kinase (EC 2.7.1.172). Source: Many fructosamine 3-kinase homologues in bacteria are ribulosamine/erythrulosamine 3-kinases potentially involved in protein deglycation (PMID 17681011).
  - Ribulosamine-lysozyme + ATP => ADP + Ribulosamine-lysozyme 3-phosphate